Data on one enzyme class from the literature (BRENDA)
Reaction: Tetramethylammonium + a [Co(I) tetramethylammonium-specific corrinoid protein] = a [methyl-Co(III) tetramethylammonium-specific corrinoid protein] + trimethylamine

Asakawa, S.; Sauer, K.; Liesack, W.; Thauer, R. Tetramethylammonium:coenzyme M methyltransferase system from Methanococcoides sp. (1998), Arch. Microbiol., 170, 220-226.
Organisms: Methanosarcina barkeri, Methanosarcina barkeri NaT1
Substrates and products: tetramethylammonium + a [Co(I) tetramethylammonium-specific corrinoid protein] -> a [methyl-Co(III) tetramethylammonium-specific corrinoid protein] + trimethylamine [Methanosarcina barkeri, Methanosarcina barkeri NaT1]
Metals and ions: Mg2+ [Methanosarcina barkeri]
Function: cell extracts of strain NaT1 catalyze the formation of methyl-coenzyme M from coenzyme M and tetramethylammonium, EC 2.1.1.253, or trimethylamine, EC 2.1.1.250, but not from coenzyme M and dimethylamine, EC 2.1.1.249, monomethylamine, EC 2.1.1.248, or methanol, EC 2.1.1.246 [Methanosarcina barkeri]
Subunits: x * 50000, SDS-PAGE [Methanosarcina barkeri]
Molecular weight: 50000 Da (x * 50000, SDS-PAGE) [Methanosarcina barkeri]
Purification: native enzyme by ultracentrifugation, a first step of anion exchange chromatography, hydroxyapatite chromatography, a second step of anion exchange chromatography, adsorption and again a third step of anion exchange chromatography [Methanosarcina barkeri]

Enzyme: EC 2.1.1.252: tetramethylammonium-corrinoid protein Co-methyltransferase.
Class: Transferases > Transferring one-carbon groups > Methyltransferases
Synonyms: MtqB
MetaCyc pathways: methanogenesis from tetramethylammonium
Asakawa 1998, Protein: gene mtqB [Methanosarcina barkeri, Methanosarcina barkeri NaT1]
Asakawa 1998, Names used: MtqB [Methanosarcina barkeri]